C1a-C1a:C5a+*-*+O7a:*-*; C5a-C7a:C1a+*-*+O7a:C1a+O5a-C1a+O6a
KEGG reaction class RC03250 (atom-type changes at the reaction centre, the different atoms and the matched atoms)

Substrate-product pairs:
* Acetone / Methyl acetate

Reactions:
* Acetone + NADPH + H+ + Oxygen <=> Methyl acetate + NADP+ + H2O (R10704)
